acyl-lipid (n+3)-(Z)-desaturase (ferredoxin)
EC 1.14.19.23
Class: Oxidoreductases > Acting on paired donors, with incorporation or reduction of molecular oxygen > With oxidation of a pair of donors resulting in the reduction of O2 to two molecules of water
Systematic name: oleoyl-[glycerolipid],ferredoxin:oxygen oxidoreductase (12,13 cis-dehydrogenating)
Also called: acyl-lipid omega6-desaturase (ferredoxin); oleate desaturase (ambiguous); linoleate synthase (ambiguous); oleoyl-CoA desaturase (ambiguous); oleoylphosphatidylcholine desaturase (ambiguous); phosphatidylcholine desaturase (ambiguous); FAD6 (gene name)

## Reaction
  an oleoyl-[glycerolipid] + 2 reduced ferredoxin [iron-sulfur] cluster + O2 + 2 H+ = a linoleoyl-[glycerolipid] + 2 oxidized ferredoxin [iron-sulfur] cluster + 2 H2O

## Substrates
  oleoyl-[glycerolipid]; reduced ferredoxin [iron-sulfur] cluster; O2; H+

## Products
  linoleoyl-[glycerolipid]; oxidized ferredoxin [iron-sulfur] cluster; H2O

## Comment
  This plastidial enzyme is able to insert a cis double bond in monounsaturated fatty acids incorporated into glycerolipids. The enzyme introduces the new bond at a position 3 carbons away from the existing double bond, towards the methyl end of the fatty acid. The native substrates are oleoyl (18:1 Delta9) and (Z)-hexadec-7-enoyl (16:1 Delta7) groups attached to either position of the glycerol backbone in glycerolipids, resulting in the introduction of the second double bond at positions 12 and 10, respectively This prompted the suggestion that this is an omega6 desaturase. However, when acting on palmitoleoyl groups(16:1 Delta9), the enzyme introduces the second double bond at position 12 (omega4), indicating it is an (n+3) desaturase [3]. cf. EC 1.14.19.34, acyl-lipid (9+3)-(E)-desaturase.

## Orthologs
  acyl-lipid omega-6 desaturase (Delta-12 desaturase) (FAD6, desA, K10255): Arabidopsis FAD6

## History
  EC 1.14.19.23 created 2015

## References
  Schmidt H and Heinz E. Desaturation of oleoyl groups in envelope membranes from spinach chloroplasts. Proc Natl Acad Sci U S A 87:9477-80 (1990) PMID:11607123
  Schmidt H and Heinz E. Involvement of ferredoxin in desaturation of lipid-bound oleate in chloroplasts. Plant Physiol 94:214-20 (1990) PMID:16667689
  Hitz WD et al. Cloning of a higher-plant plastid omega-6 fatty acid desaturase cDNA and its expression in a cyanobacterium. Plant Physiol 105:635-41 (1994) PMID:8066133
  Falcone DL et al. Identification of a gene that complements an Arabidopsis mutant deficient in chloroplast omega 6 desaturase activity. Plant Physiol 106:1453-9 (1994) PMID:7846158
  Schmidt H et al. Purification and PCR-based cDNA cloning of a plastidial n-6 desaturase. Plant Mol Biol 26:631-42 (1994) PMID:7948918
